14-3-3 protein zeta/delta (gene YWHAZ, UniProt P63103, BMDBP00240)

Organism: Bos taurus
Type: enzyme
General function: Involved in protein domain specific binding
Specific function: Adapter protein implicated in the regulation of a large spectrum of both general and specialized signaling pathways. Binds to a large number of partners, usually by recognition of a phosphoserine or phosphothreonine motif. Binding generally results in the modulation of the activity of the binding partner. Activates the ADP-ribosyltransferase (exoS) activity of bacterial origin.

Associated metabolites
Phosphoserine; DL-O-Phosphoserine; O-Phosphothreonine